DLL4 (delta-like 4 (Drosophila))
Signalling relations curated in SPIKE. Organism: Homo sapiens.

- Member of: Notch Ligands (family)
- Interacts with: NOTCH4 [PMID 12814948]; NOTCH1 (IP) [PMID 16713569]